Pathway figure: Analysis of potential roles of combinatorial microRNA regulation in occurrence of valvular heart disease with atrial fibrillation based on computational evidences
Paper: Analysis of potential roles of combinatorial microRNA regulation in occurrence of valvular heart disease with atrial fibrillation based on computational evidences. Guangbin Wang, et al. PLoS One. 2019;14(9):e0221900. PMC6719876, F3
Candidate Homo sapiens genes, from OCR of the figure and alias matching: MAP4K3, CACNG4, GNG12, FGF11, MAP2K6, SUB1, SRF, PDGFRB, BDNF, PPP3CB, CACNB2, JUND, NLK, MIR208A, FOS, STK4, MAP4K2, AKT3, MAP3K3, TGFBR1, MAX, MAPK14, CRKL, CRK, GRB2, CACNA2D4, PRKCA, TAOK2, RPS6KA3

Caption: A solid line indicates interaction relationship between miRNA pairs, and a dash line shows the regulation relationship between a miRNA and its target genes involved in MAPK signaling pathway.
